Water
Anguilla anguilla, Comparative Toxicogenomics Database, MeSH D014867

Interactions in context:
- AQP1 protein results in increased transport of Water (PMID 19684221)
- Copper promotes the reaction [AQP1 protein results in increased transport of Water] (PMID 19684221)
- Mercury inhibits the reaction [AQP1 protein results in increased transport of Water] (PMID 19684221)
- AQP10 protein results in increased transport of Water (PMID 19684221)
- Mercury inhibits the reaction [AQP10 protein results in increased transport of Water] (PMID 19684221)
- AQP3 protein results in increased transport of Water (PMID 19684221)
- Copper inhibits the reaction [AQP3 protein results in increased transport of Water] (PMID 19684221)
- Mercury inhibits the reaction [AQP3 protein results in increased transport of Water] (PMID 19684221)
- Nickel inhibits the reaction [AQP3 protein results in increased transport of Water] (PMID 19684221)
- Zinc inhibits the reaction [AQP3 protein results in increased transport of Water] (PMID 19684221)
